A biochemical reaction

Equation
S-Substituted N-acetyl-L-cysteine + H2O <=> S-Substituted L-cysteine + Acetate

Compounds
H2O (C00001, H2O)
Acetate (C00033, C2H4O2)
S-Substituted L-cysteine (C05726, C3H6NO2SR)
S-Substituted N-acetyl-L-cysteine (C05727, C5H8NO3SR)

Substrate-product pairs
S-Substituted L-cysteine / S-Substituted N-acetyl-L-cysteine (RC00064)
Acetate / S-Substituted N-acetyl-L-cysteine (RC00300)

This reaction is N-acetyl-L-cysteine-S-conjugate amidohydrolase (carboxylate-forming).
KEGG reaction R10553

Enzymes
N-acyl-aromatic-L-amino acid amidohydrolase (EC 3.5.1.114)
N-acyl-aliphatic-L-amino acid amidohydrolase (EC 3.5.1.14)

Orthologs
aminoacylase (ACY1, K14677): human ABHD14A-ACY1, ACY1; Arabidopsis AT1G44180, AT1G44820, AQI
